BioModels MODEL1006230114: Bertram2006_ATPproduction_Mitochondrial

Publication: PMID 16945388

This a model from the article:
A simplified model for mitochondrial ATP production.
Bertram R, Gram Pedersen M, Luciani DS, Sherman A. J Theor Biol 2006 Dec 21;243(4):575-86 16945388 ,
Abstract:
Most of the adenosine triphosphate (ATP) synthesized during glucose metabolism is produced in the mitochondria through oxidative phosphorylation. This is a complex reaction powered by the proton gradient across the mitochondrial inner membrane, which is generated by mitochondrial respiration. A detailed model of this reaction, which includes dynamic equations for the key mitochondrial variables, was developed earlier by Magnus and Keizer. However, this model is extraordinarily complicated. We develop a simpler model that captures the behavior of the original model but is easier to use and to understand. We then use it to investigate the mitochondrial responses to glycolytic and calcium input. We use the model to explain experimental observations of the opposite effects of raising cytosolic Ca(2+)in low and high glucose, and to predict the effects of a mutation in the mitochondrial enzyme nicotinamide nucleotide transhydrogenase (Nnt) in pancreatic beta-cells.
This model was taken from the CellML repository and automatically converted to SBML.
The original model was: Bertram R, Gram Pedersen M, Luciani DS, Sherman A. (2006) - version=1.0
The original CellML model was created by:
Tessa Paris
The University of Auckland


Rules and equations
- d(NADHm)/dt = gamma * (Jpdh - Jo)
- d(ADPm)/dt = gamma * (Jant - Jf1f0)
- d(PSIm)/dt = (Jh_res - Jh_atp - Jant - Jh_leak - Jnaca - Juni * 2) / Cmito
- d(Cam)/dt = (-fm) * Jmito
- d(ADPc)/dt = (-delta) * Jant + Jh_yd * 1
- d(FBP)/dt = (Fproto - FBP) / 0.1
- d(c)/dt = (Cproto - c) / 0.1
- NADm = NADtot - NADHm
- ATPm = Amtot - ADPm
- RATm = ATPm / ADPm
- delta = 3.9 / 53.2
- ATPc = Ac_tot - ADPc
- Jh_yd = (khyd * c + Jhydbas) * ATPc / 1
- Fproto = Fhold + (Ftest - Fhold) * (heav_on - heav_off)
- heav_on = {1 if time_Clamp_parameters - Fton >= 0; otherwise 0}
- heav_off = {1 if time_Clamp_parameters - Ftoff >= 0; otherwise 0}
- heav_Cton1 = {1 if time_Clamp_parameters - Cton1 >= 0; otherwise 0}
- heav_Cton2 = {1 if time_Clamp_parameters - Cton2 >= 0; otherwise 0}
- heav_Cton3 = {1 if time_Clamp_parameters - Cton3 >= 0; otherwise 0}
- heav_Ctoff1 = {1 if time_Clamp_parameters - Ctoff1 >= 0; otherwise 0}
- heav_Ctoff2 = {1 if time_Clamp_parameters - Ctoff2 >= 0; otherwise 0}
- heav_Ctoff3 = {1 if time_Clamp_parameters - Ctoff3 >= 0; otherwise 0}
- pulse1 = (Ctest - Chold) * (heav_Cton1 - heav_Ctoff1)
- pulse2 = (Ctest - Chold) * (heav_Cton2 - heav_Ctoff2)
- pulse3 = (Ctest - Chold) * (heav_Cton3 - heav_Ctoff3)
- Cproto = Chold + pulse1 + pulse2 + pulse3
- Juni = (p21 * PSIm - p22) * c^2
- Jnaca = p23 * Cam / c * exp(p24 * PSIm)
- Jmito = Jnaca - Juni
- Jh_leak = p17 * PSIm + p18
- MM1 = p4 * NADHm / (p5 + NADHm)
- MM2 = p8 * NADHm / (p9 + NADHm)
- Jo = MM1 / (1 + exp((PSIm - p6) / p7))
- Jh_res = MM2 / (1 + exp((PSIm - p10) / p11))
- b13 = p12 * p13 / (p13 + ATPm)
- Jh_atp = b13 / (1 + exp((p14 - PSIm) / p15))
- b2 = p16 * p13 / (p13 + ATPm)
- Jf1f0 = b2 / (1 + exp((p14 - PSIm) / p15))
- Jant = p19 * RATm / (RATm + p20) / exp((-0.5) * FRT * PSIm)
- Jgpdh = kgpdh * sqrt(FBP / 1)
- Jpdh = p1 / (p2 + NADHm / NADm) * Cam / (p3 + Cam) * Jgpdh

Parameters
time_Environment (time); NADHm = 0.6; gamma = 0.001; ADPm = 7.4; PSIm = 93; Cam = 0.1; NADtot = 10; fm = 0.01; Cmito = 1.8; Amtot = 15; ADPc = 1850; Ac_tot = 2500
khyd = 5e-05; Jhydbas = 5e-05; c = 0.1; FBP = 0.5; time_Clamp_parameters (time); Fhold = 1; Ftest = 5; Fton = 90000; Ftoff = 330000; Chold = 0.1; Ctest = 0.1; Cton1 = 120000
Cton2 = 180000; Cton3 = 240000; Ctoff1 = 150000; Ctoff2 = 210000; Ctoff3 = 270000; FRT = 0.037; kgpdh = 0.0005; p1 = 400; p2 = 1; p3 = 0.01; p4 = 0.6; p5 = 0.1
p6 = 177; p7 = 5; p8 = 7; p9 = 0.1; p10 = 177; p11 = 5; p12 = 120; p13 = 10; p14 = 190; p15 = 8.5; p16 = 35; p17 = 0.002
p18 = -0.03; p19 = 0.35; p20 = 2; p21 = 0.01; p22 = 1.1; p23 = 0.001; p24 = 0.016